Automatic matches of the figure's words to Homo sapiens gene names (unchecked): F12, FH, C3, C2, VWF, DAP, F10, PC, OAP, A2M, CS, C5, CR2, CPB2, CD9, C9, OTP, LYN, FRY, OMP

Caption: The regulatory network of different pathways. A. The regulatory network of the complement and coagulation cascade pathway. B. The regulatory network of the platelet activation pathway. Pink represents the differential protein that is upregulated in the pathway, and green is the downregulated protein in UC-MSC exosomes compared with AD-MSC exosomes. AD-MSCS; Adipose mesenchymal stem cells, and UC; Umbilical cord.
Paper: Proteomics Analyses Reveal Functional Differences between Exosomes of Mesenchymal Stem Cells Derived from The Umbilical Cord and Those Derived from The Adipose Tissue . Bin Liu, et al. Cell J. 2021 Apr-Jun;23(1):75-84. PMC7944129, F6
Pathway figure: Regulatory network of different pathways
